Sgpp1 (MGI:MGI:2135760)
GO-CAM causal activity model. Organism: Mus musculus.

Annotated activities:
- Sgpp1 acts causally upstream of or within sphingosine metabolic process [PMID 11756451]
- Sgpp1 acts causally upstream of or within intrinsic apoptotic signaling pathway [PMID 10859351]
- Sgpp1 acts causally upstream of or within sphinganine-1-phosphate metabolic process [PMID 10859351]
- Sgpp1 acts causally upstream of or within extrinsic apoptotic signaling pathway [PMID 12235122]
- Sgpp1 acts causally upstream of or within sphingolipid metabolic process [PMID 12235122]
- Sgpp1 has sphingosine-1-phosphate phosphatase activity [PMID 11756451]
Other statements:
- Sgpp1 (located in endoplasmic reticulum) [PMID 12235122]
- Sgpp1 (located in membrane) [PMID 10859351]
- Sgpp1 (located in not Golgi apparatus) [PMID 12235122]
- Sgpp1 (located in not actin cytoskeleton) [PMID 12235122]
- Sgpp1 (located in not mitochondrion) [PMID 12235122]